# 1-alkenyl-2-acylglycerol choline phosphotransferase
EC 2.7.8.22
Class: Transferases > Transferring phosphorus-containing groups > Transferases for other substituted phosphate groups
Systematic name: CDP-choline:1-alkenyl-2-acylglycerol cholinephosphotransferase
Also called: CDP-choline-1-alkenyl-2-acyl-glycerol phosphocholinetransferase

Reaction
* CDP-choline + 1-alkenyl-2-acylglycerol = CMP + plasmenylcholine

Reactions in KEGG
* CDP-choline + 1-Alkenyl-2-acylglycerol <=> CMP + Plasmenylcholine (R03110)

Substrates
* CDP-choline; 1-alkenyl-2-acylglycerol

Products
* CMP; plasmenylcholine

Pathways
* Ether lipid metabolism (map00565)
* Metabolic pathways (map01100)

History
* EC 2.7.8.22 created 1990

References
* Wientzek M et al. Choline glycerophospholipid biosynthesis in the guinea pig heart. Biochem Cell Biol 65:860-8 (1987) PMID:3447597
